Organism: Homo sapiens

Ligands in cell-cell communication lists:
1. (-)-Morphine: listed by MetaLinksDB; metabolite binding; score 382
2. 2-Arachidonyl Glycerol ether: listed by MetaLinksDB; metabolite binding; score 270; score 205
3. Acetaldehyde: listed by MetaLinksDB; metabolite binding; score 322
4. Adenosine: listed by MetaLinksDB; metabolite binding; score 237
5. Alfentanil: listed by MetaLinksDB; metabolite binding; score 273
6. Amitriptyline: listed by MetaLinksDB; metabolite binding; score 286
7. Amoxapine: listed by MetaLinksDB; metabolite binding; score 214
8. Amphetamine: listed by MetaLinksDB; metabolite binding; score 384
9. Anandamide: listed by MetaLinksDB; metabolite binding; score 211
10. Carvedilol: listed by MetaLinksDB; metabolite binding; score 274
11. Chlorpromazine: listed by MetaLinksDB; metabolite binding; score 267
12. Ciprofloxacin: listed by MetaLinksDB; metabolite binding; score 282
13. Clenbuterol: listed by MetaLinksDB; metabolite binding; score 276
14. Cyclohexylamine: listed by MetaLinksDB; metabolite binding; score 411
15. D-Mannose: listed by MetaLinksDB; metabolite binding; score 322
16. Desipramine: listed by MetaLinksDB; metabolite binding; score 280
17. Dopamine: listed by MetaLinksDB; metabolite binding; score 392
18. Glycine: listed by MetaLinksDB; metabolite binding; score 283
19. Histamine: listed by MetaLinksDB; metabolite binding; score 374; metabolite activation
20. Norepinephrine: listed by MetaLinksDB; metabolite binding; score 249
21. Nortriptyline: listed by MetaLinksDB; metabolite binding; score 286
22. Oxymetazoline: listed by MetaLinksDB; metabolite binding; score 270
23. PA(16:0/16:0): listed by MetaLinksDB; metabolite binding; score 322
24. PE(16:0/16:0): listed by MetaLinksDB; metabolite binding; score 322
25. Palmitic acid: listed by MetaLinksDB; metabolite binding; score 467; metabolite activation
26. Polyoxyethylene 40 monostearate: listed by MetaLinksDB; metabolite binding; score 287
27. Prazosin: listed by MetaLinksDB; metabolite binding; score 366
28. Prostaglandin E1: listed by MetaLinksDB; metabolite binding; score 271
29. Prostaglandin E2: listed by MetaLinksDB; metabolite binding; score 309
30. Retinal: listed by MetaLinksDB; metabolite binding; score 322
31. Serotonin: listed by MetaLinksDB; metabolite binding; score 310
32. Tamsulosin: listed by MetaLinksDB; metabolite binding; score 325
33. Thioproperazine: listed by MetaLinksDB; metabolite binding; score 275
34. Thymidine: listed by MetaLinksDB; metabolite binding; score 205
35. Trazodone: listed by MetaLinksDB; metabolite binding; score 209
36. Trehalose: listed by MetaLinksDB; metabolite binding; score 322
37. Valsartan: listed by MetaLinksDB; metabolite binding; score 417; metabolite activation
38. beta-Ionone: listed by MetaLinksDB; metabolite binding; score 322

Receptor: TAAR2
Protein name: Trace amine-associated receptor 2